Organism: Ralstonia eutropha H16
Source: RegPrecise 3
Regulator type: Transcription factor
Regulation mode: activator
Size: 15 genes in 2 operons
Method: comparative genomics reconstruction; positions are relative to the first gene's start codon

Regulated operons:
Operon nirS-nirC-nirF-nirD-nirG-nirH-nirJ-nirN-nirE
  Site: GTTTGATGCCAGTCAATT at -123 (score 4.6)
  nirS (H16_B2277): Nitrite reductase NirS (Cytochrome cd1)
  nirC (H16_B2278): cytochrome c, nitrite reductase associated (NirC)
  nirF (H16_B2279): heme d1 biosynthesis protein (NirF)
  nirD (H16_B2280): heme d1 biosynthesis protein (NirD)
  nirG (H16_B2281): heme d1 biosynthesis protein (NirG)
  nirH (H16_B2282): heme d1 biosynthesis protein (NirH)
  nirJ (H16_B2283): heme d1 biosynthesis protein (NirJ)
  nirN (H16_B2284): C-type cytochrome (NirN)
  nirE (H16_B2285): Uroporphyrin-III C-methyltransferase
Operon nosZ-nosR-nosD-nosF-nosY-nosL
  Site: TTTTGATTCGAGTCAAGT at -110 (score 5)
  nosZ (PHG252): nitrous oxide reductase
  nosR (PHG251): putative transmembrane regulatory protein nosR
  nosD (PHG250): putative copper binding periplasmic protein
  nosF (PHG249): putative copper ATP-binding ABC transporter
  nosY (PHG248): putative NosY transmembrane protein
  nosL (PHG247): NosL family protein

Regulon: Dnr regulon
Biological process: Denitrification
Effector: Nitric oxide
Regulator family: CRP
Regulator locus tag: PHG262
Regulog: Dnr - Ralstonia
